CB-5083
Homo sapiens, Comparative Toxicogenomics Database, MeSH C000606272

CB-5083 results in increased stability of protein:
- MARCHF6 (PMID 30545937)

CB-5083 results in decreased activity of protein:
- VCP (PMID 30545937)

Interactions in context:
- CB-5083 inhibits the reaction [Arsenic results in increased degradation of PML protein] (PMID 36880596)
- CB-5083 inhibits the reaction [RNF4 protein promotes the reaction [Arsenic results in increased degradation of PML protein]] (PMID 36880596)
- CB-5083 promotes the reaction [Arsenic promotes the reaction [SUMO1 protein binds to PML protein]] (PMID 36880596)
- CB-5083 promotes the reaction [Arsenic promotes the reaction [SUMO2 protein binds to PML protein]] (PMID 36880596)
- CB-5083 promotes the reaction [Arsenic results in increased ubiquitination of PML protein] (PMID 36880596)
- SENP1 protein inhibits the reaction [CB-5083 promotes the reaction [Arsenic promotes the reaction [SUMO1 protein binds to PML protein]]] (PMID 36880596)
- SENP1 protein inhibits the reaction [CB-5083 promotes the reaction [Arsenic promotes the reaction [SUMO2 protein binds to PML protein]]] (PMID 36880596)
- SENP1 protein inhibits the reaction [CB-5083 promotes the reaction [Arsenic results in increased ubiquitination of PML protein]] (PMID 36880596)
- USP2 protein inhibits the reaction [CB-5083 promotes the reaction [Arsenic results in increased ubiquitination of PML protein]] (PMID 36880596)

Effects on cell and tissue processes:
- CB-5083 inhibits the reaction [Arsenic results in decreased PML body organization], in Bone and Bones, Cell Line, Tumor (PMID 36880596)
- CB-5083 results in increased PML body organization, in Bone and Bones, Cell Line, Tumor (PMID 36880596)
